Pathway: 1-deoxy-D-xylulose 5-phosphate biosynthesis
Organism: Brucella suis biovar 1 (strain 1330)

Class: Metabolic intermediate biosynthesis

Sub-pathway: 1-deoxy-D-xylulose 5-phosphate from D-glyceraldehyde 3-phosphate and pyruvate
Step 1 of 1: 1-deoxy-D-xylulose-5-phosphate synthase, gene dxs (BS1330_I0437), UniProt Q8G292, EC 2.2.1.7
  D-glyceraldehyde 3-phosphate + pyruvate + H(+) = 1-deoxy-D-xylulose 5-phosphate + CO2 [RHEA:12605]
  Cofactors: Mg(2+), thiamine diphosphate
  Function: Catalyzes the acyloin condensation reaction between C atoms 2 and 3 of pyruvate and glyceraldehyde 3-phosphate to yield 1-deoxy-D-xylulose-5-phosphate (DXP).
  Evidence for the pathway: by sequence model
